Organism: Homo sapiens

Complexes listed under this subunit:
- [this subunit], ZFYVE28 [PDB; PDB:9f42, PDB:9f43]
- LAMTOR5, LAMTOR4, LAMTOR1, RRAGA, [this subunit], RRAGC, LAMTOR3, LAMTOR2 [PDB; PDB:6u62]
- LAMTOR5 x2, TFEB, LAMTOR4 x2, LAMTOR1 x2, RRAGA x2, [this subunit], RRAGC x2, LAMTOR3 x2, LAMTOR2 x2 [PDB; PDB:7ux2]

Subunit: RPTOR